Receptor: Il1rap+Il1rl2
Organism: Mus musculus

Ligands in cell-cell communication lists:
Il1f10 (Interleukin-1 family member 10): listed by LIANA mouse consensus
Il1f5: listed by LIANA mouse consensus
Il1f6: listed by LIANA mouse consensus
Il1f8: listed by LIANA mouse consensus
Il1f9: listed by LIANA mouse consensus